Curated chemical-gene interactions, Comparative Toxicogenomics Database
Organism: Xenopus laevis

The compound results in increased expression of mRNA:
- MMP16 (PMID 16609697)

Compound: Lithium Chloride (MeSH D018021)
